Inhalation of Salvianolic Acid B Prevents Fine Particulate Matter-Induced Acute Airway Inflammation and Oxidative Stress by Downregulating the LTR4/MyD88/NLRP3 Pathway
Inhalation of Salvianolic Acid B Prevents Fine Particulate Matter-Induced Acute Airway Inflammation and Oxidative Stress by Downregulating the LTR4/MyD88/NLRP3 Pathway. Yan Guan, et al. Oxid Med Cell Longev. 2022;2022:5044356. PMC9252752, F7

Scheme summarizing the protective effects of SalB inhalation on PM2.5-induced inflammatory and oxidative stress. SalB and ST2825 resulted in effective protection against PM2.5-induced acute airway inflammation and oxidative stress. These effects were closely correlated to the inhibition of the TLR4/MyD88/TRAF-6/NLRP3 pathway and the activation of the ERK1/2 and P38 signaling pathway.

Automatic matches of the figure's words to Homo sapiens gene names (unchecked): CAT, TLR4, MYD88, TRAF6, NLRP3, IL16
Automatic matches of the figure's words to Mus musculus gene names (unchecked): Cat, Tlr4, Myd88, Traf6, Nlrp3, Il16
